GNB1 (Homo sapiens): relations recorded in Comparative Toxicogenomics Database
Gene-to-gene relations here were derived automatically, often by joining two papers through a shared chemical. They need not mean that one gene acts on the other.

GNB1 has its expression controlled by FGF2 [PMID 37664457]; PPARA [PMID 19710929].
GNB1 is affected by 2,2',4,4'-Tetrabromodiphenyl ether [PMID 31675489]; 2,4,6-tribromophenol [PMID 31675489]; 2,4-dibromophenyl 2,4,6-tribromophenyl ether [PMID 31675489]; 3,3',5,5'-tetrabromobisphenol A [PMID 31675489]; 4,4'-sulfonyldiphenol [PMID 34186270]; 4-hydroxynon-2-enal [PMID 12419474]; Arsenic [PMID 25304211]; Bisphenol B [PMID 34186270]; FR900359 [PMID 37730182]; Resveratrol [PMID 19167446]; Rosiglitazone [PMID 19556978]; acrolein [PMID 32699268, 32845096]; alpha-pinene [PMID 32699268]; beauvericin [PMID 32407736]; benzo[a]pyrene [PMID 27901495]; benzo[a]pyrene diol epoxide I [PMID 20018196]; bisphenol A [PMID 25181051, 30816183, 31675489, 34947998, 36232920]; caffeine [PMID 35688186]; chloropicrin [PMID 26352163]; cobalt dichloride [PMID 19320972]; cocaine [PMID 12629581, 16076954]; cyclosporin A [PMID 21163907]; decabromodiphenyl ether [PMID 31675489]; diazinon [PMID 22964155]; doxorubicin [PMID 29803840].
GNB1 is affected by enniatin [PMID 32407736]; hydrogen peroxide [PMID 12419474, 18951874]; ivermectin [PMID 32959892]; kojic acid [PMID 16595896]; methylmercury chloride [PMID 23179753]; nickel atom [PMID 24768652, 25583101]; ozone [PMID 32699268, 32845096]; pirinixic acid [PMID 19710929]; potassium dichromate [PMID 23718831]; rotenone [PMID 33512557]; testosterone enanthate [PMID 17440010]; theophylline [PMID 16083514, 18951874]; thimerosal [PMID 27188386]; valproic acid [PMID 23179753, 29154799]; volatile organic compound [PMID 32699268]; vorinostat [PMID 27188386].
GNB1 is in a complex with CGA; CGB1; GNAS [PMID 15782186, 25733868]; GNG2 [PMID 7972043, 9238069, 10518015, 15782186, 16099817, 16221676 and 2 more]; GNG3 [PMID 25733868]; GNGT1 [PMID 9739091, 25733868]; LHCGR.